Type: peptide

Targets:
- BB1 receptor [NMBR] (agonist, full agonist; pKi 7.8-9.7; human; PMID 10454496, 21729729)
- BB1 receptor [NMBR] (agonist, full agonist; pIC50 9.5-9.7; human; PMID 21729729)
- BB2 receptor [GRPR] (agonist, full agonist; pIC50 10.1-10.3; human; PMID 21729729)
- BB2 receptor [GRPR] (agonist, full agonist, selective; pKi 7.8-8.0; human; PMID 10454496, 31743956)
- BB3 receptor [Brs3] (agonist, full agonist; pKi 9.0; rat; PMID 10454496)
- BB3 receptor [BRS3] (agonist, full agonist; pKi 8.1-8.4; human; PMID 9325344)
- BB3 receptor [Brs3] (agonist, full agonist; pKi 8.8; mouse; PMID 10454496)

Ligand: [D-Phe6,β-Ala11,Phe13,Nle14]bombesin-(6-14)